# Tnf (tumor necrosis factor)

Organism: Mus musculus
Source: TRRUST v2
Content: regulatory links found by sentence-based text mining and checked by hand

Activated targets (2):
- Casp3 (caspase 3): PMID 20080763
- Mmp9 (matrix metallopeptidase 9): PMID 20332214
